Pathway figure: Mechanism of action for combined TGFB and PD-1 pathway inhibition
Paper: TGFβ Blockade Augments PD-1 Inhibition to Promote T-Cell Mediated Regression of Pancreatic Cancer. Daniel R. Principe, et al. Mol Cancer Ther. ;18(3):613-620. PMC6397698, F4
Automatic matches of the figure's words to Homo sapiens gene names (unchecked): TGFBR2, TGFBR1, IFNGR1, IFNGR2, IFNG
Automatic matches of the figure's words to Mus musculus gene names (unchecked): Tgfbr2, Tgfbr1, Ifngr1, Ifngr2, Ifng

Caption: Both TGFβ and PD-L1 are known to repress the function of CD8+ cytotoxic T-cells in pancreatic ductal adenocarcinoma. However, our data appears to suggest that TGFβ negatively regulates the expression of PD-L1 on the neoplastic epithelium, either directly (as shown) or indirectly, potentially through IFNγ as shown. Hence, pharmacologic ablation of TGFβ signals via the drug Galunisertib leads to the accumulation of PD-L1 in the cancer epithelium, failing to promote a substantial anti-tumor immune response. Hence, combination therapy with an anti-PD-1 antibody and a TGFβ pathway inhibitor is necessary to have therapeutic efficacy, and such a combination regimen warrants clinical consideration.
